guanine nucleotide-binding protein subunit alpha-11
KEGG ortholog K04635
Symbol: GNA11

[Pathways]
  Calcium signaling pathway (map04020)
  cGMP-PKG signaling pathway (map04022)
  Hormone signaling (map04081)
  Neuroactive ligand signaling (map04082)
  Vascular smooth muscle contraction (map04270)
  Gap junction (map04540)
  Cholinergic synapse (map04725)
  Long-term depression (map04730)
  map04900 (map04900)
  Insulin secretion (map04911)
  GnRH signaling pathway (map04912)
  Aldosterone synthesis and secretion (map04925)
  Cortisol synthesis and secretion (map04927)
  Parathyroid hormone synthesis, secretion and action (map04928)
  GnRH secretion (map04929)
  Cushing syndrome (map04934)
  Growth hormone synthesis, secretion and action (map04935)
  Chagas disease (map05142)
  Amoebiasis (map05146)
  Human cytomegalovirus infection (map05163)
  Human immunodeficiency virus 1 infection (map05170)
  Pathways in cancer (map05200)

[Diseases]
  Familial hypocalciuric hypercalcemia (H02026)

[Functional classification]
  KEGG Orthology (KO) > Brite Hierarchies > Protein families: signaling and cellular processes > Exosome
  KEGG Orthology (KO) > Brite Hierarchies > Protein families: signaling and cellular processes > GTP-binding proteins
  Exosome > Exosomal proteins > Exosomal proteins of other body fluids (saliva and urine)
  Exosome > Exosomal proteins > Exosomal proteins of melanoma cells
  GTP-binding proteins > Heterotrimeric G-proteins > Alpha Subunits > Alpha type 3 (Gq/11) [OT]

[Genes in model organisms]
  Homo sapiens (human): GNA11
  Mus musculus (house mouse): Gna11
  Rattus norvegicus (rat): Gna11
  Danio rerio (zebrafish): gna11b

[References]
  Jiang M et al. Guanine nucleotide-binding regulatory proteins in retinal pigment epithelial cells. Proc Natl Acad Sci U S A 88:3907-11 (1991) PMID:1902575
  Wettschureck N and Offermanns S. Mammalian G proteins and their cell type specific functions. Physiol Rev 85:1159-204 (2005) doi:10.1152/physrev.00003.2005
